Variant: NBN mutation
KEGG variant 4683v1, Homo sapiens
Type: Loss of function
Gene: NBN  nibrin isoform 1

## Variations
- mutations; OmimVar: 602667

## Networks
- Double-strand break repair (nt06506)

## Diseases
- Aplastic anemia (H01132)
- Nijmegen breakage syndrome (H01344)

## References
- Shimada H et al. First case of aplastic anemia in a Japanese child with a homozygous missense mutation in the NBS1 gene (I171V) associated with genomic instability. Hum Genet 115:372-6 (2004) PMID:15338273
- Chrzanowska KH et al. Nijmegen breakage syndrome (NBS). Orphanet J Rare Dis 7:13 (2012) PMID:22373003
